LYG2 (Homo sapiens): relations recorded in Comparative Toxicogenomics Database

LYG2 is affected by aflatoxin B1 [PMID 30157460]; aristolochic acid A [PMID 33212167].